# PLA2G4C, phospholipase A2, group IVC (cytosolic, calcium-independent) (Homo sapiens)

Lipid-related gene in the LIPID MAPS Proteome Database (LMP001367). Gene ID 8605. UniProt Q9UP65.

Synonyms: CPLA2-gamma
Alternate names: cytosolic phospholipase A2 gamma; phospholipase A2 group IVC
Map Location: 19q13.3
EC Number: 3.1.1.4
Summary: This gene encodes a protein which is a member of the phospholipase A2 enzyme family which hydrolyzes glycerophospholipids to produce free fatty acids and lysophospholipids, both of which serve as precursors in the production of signaling molecules. The encoded protein has been shown to be a calcium-independent and membrane bound enzyme. Multiple transcript variants encoding different isoforms have been found for this gene. [provided by RefSeq, Apr 2009]
Biophysicochemical Properties: Kinetic parameters: Vmax=218 pmol/min/mg enzyme ;
Catalytic Activity: Phosphatidylcholine + H(2)O = 1- acylglycerophosphocholine + a carboxylate.
Enzyme Regulation: Not regulated by calcium.
Function: Has a preference for arachidonic acid at the sn-2 position of phosphatidylcholine as compared with palmitic acid.
Similarity: Contains 1 PLA2c domain. {ECO
Subcellular Location: Membrane ; Lipid-anchor .
Tissue Specificity: Highly expressed in heart and skeletal muscle.
KEGG pathways: Inflammatory mediator regulation of TRP channels; Oxytocin signaling pathway; Platelet activation; Ras signaling pathway
GO function: calcium-independent phospholipase A2 activity (IDA); phospholipid binding (NAS)
GO process: arachidonic acid metabolic process (NAS); glycerophospholipid biosynthetic process (TAS); glycerophospholipid catabolic process (IDA); inflammatory response (NAS); intracellular signal transduction (NAS); parturition (NAS); phosphatidylcholine acyl-chain remodeling (TAS); phosphatidylethanolamine acyl-chain remodeling (TAS); phosphatidylinositol acyl-chain remodeling (TAS); phospholipid metabolic process (TAS); small molecule metabolic process (TAS)
GO component: cell cortex (IEA); cytosol (TAS); endoplasmic reticulum membrane (TAS); membrane (TAS); nuclear envelope (IEA); nucleoplasm (IEA)
Domains: Acyl transferase/acyl hydrolase/lysophospholipase; Lysophospholipase, catalytic domain